Lactones
Canis lupus familiaris, Comparative Toxicogenomics Database, MeSH D007783

Effects on cell and tissue processes:
- Lactones analog results in increased apoptotic process, in Breast, Cell Line, Tumor (PMID 27867085)
- Lactones analog results in increased apoptotic process, in Lymphatic System, Cell Line, Tumor (PMID 27867085)
- Lactones analog results in increased cell death, in Breast, Cell Line, Tumor (PMID 27867085)
- Lactones analog results in increased cell death, in Lymphatic System, Cell Line, Tumor (PMID 27867085)
- Lactones analog results in decreased cell population proliferation, in Breast, Cell Line, Tumor (PMID 27867085)
- Lactones analog results in decreased cell population proliferation, in Lymphatic System, Cell Line, Tumor (PMID 27867085)
